A drug

[Properties]
  Formula: C25H37NO3
  Exact mass: 399.2773
  Mol weight: 399.57

[Efficacy]
  Urological agent, 5alpha-Reductase inhibitor

[Targets]
  SRD5A1
  SRD5A2

[Pathways of the targets]
  Steroid hormone biosynthesis (hsa00140)

Name of this drug: Epristeride (JAN/USAN/INN)
KEGG drug D01134

[Classification]
  Target-based classification of drugs > Enzymes > Oxidoreductases (EC1) > Dehydrogenases > SRD5A1
  Target-based classification of drugs > Enzymes > Oxidoreductases (EC1) > Dehydrogenases > SRD5A2

[Comment]
  Treatment of benign prostatic hyperplasia and acne vulgaris

[Cross-references]
  CAS: 119169-78-7
  PubChem: 7848197
  ChEBI: 31552
  LigandBox: D01134
  NIKKAJI: J274.922J
